Transcriptome profiling of Toona ciliata young stems in response to Hypsipyla robusta Moore
Transcriptome profiling of Toona ciliata young stems in response to Hypsipyla robusta Moore. Huiyun Song, et al. Front Plant Sci. 2022;13:950945. PMC9465623, F5

Gene expression patterns related to the biosynthesis of monoterpenes, sesquiterpenes, and triterpenes. The names of enzymes in each catalytic stage are represented by abbreviations and italics in bold. Color scales indicate gene expression levels (Log10TPM) at different time stages of HRM stress. Each horizontal band represents a gene, and those with more than one homologous gene are ranked in Arabic order. Gene ID of this pathway all gene are listed .
